Hydrogen sulfide biosynthesis in Klebsiella variicola (strain 342) (Klebsiella pneumoniae)

Class: Sulfur metabolism

Sub-pathway: sulfite from sulfate
Step 1 of 3: Sulfate adenylyltransferase subunit 2, gene cysD (KPK_1009), UniProt B5XV29, EC 2.7.7.4
  sulfate + ATP + H(+) = adenosine 5'-phosphosulfate + diphosphate [RHEA:18133]
  Function: With CysN forms the ATP sulfurylase (ATPS) that catalyzes the adenylation of sulfate producing adenosine 5'-phosphosulfate (APS) and diphosphate, the first enzymatic step in sulfur assimilation pathway. APS synthesis involves the formation of a high-energy phosphoric-sulfuric acid anhydride bond driven by GTP hydrolysis by CysN coupled to ATP hydrolysis by CysD.
  Evidence for the pathway: by sequence model
Step 2 of 3: Adenylyl-sulfate kinase, gene cysC (KPK_1011), UniProt B5XV31, EC 2.7.1.25
  adenosine 5'-phosphosulfate + ATP = 3'-phosphoadenylyl sulfate + ADP + H(+) [RHEA:24152]
  Function: Catalyzes the synthesis of activated sulfate.
  Evidence for the pathway: by sequence model
Step 3 of 3: Phosphoadenosine 5'-phosphosulfate reductase, gene cysH (KPK_1006), UniProt B5XV26, EC 1.8.4.8
  [thioredoxin]-disulfide + sulfite + adenosine 3',5'-bisphosphate + 2 H(+) = [thioredoxin]-dithiol + 3'-phosphoadenylyl sulfate [RHEA:11724]
  Location: Cytoplasm
  Function: Catalyzes the formation of sulfite from phosphoadenosine 5'-phosphosulfate (PAPS) using thioredoxin as an electron donor.
  Evidence for the pathway: by sequence model

Sub-pathway: hydrogen sulfide from sulfite (NADPH route)
Step 1 of 1: Sulfite reductase [NADPH] hemoprotein beta-component 1, gene cysI1 (KPK_1005), UniProt B5XV25, EC 1.8.1.2
  hydrogen sulfide + 3 NADP(+) + 3 H2O = sulfite + 3 NADPH + 4 H(+) [RHEA:13801]
  Cofactors: siroheme, [4Fe-4S] cluster
  Evidence for the pathway: by sequence model
Step 1 of 1: Sulfite reductase [NADPH] hemoprotein beta-component 2, gene cysI2 (KPK_4457), UniProt B5Y1B5, EC 1.8.1.2
  hydrogen sulfide + 3 NADP(+) + 3 H2O = sulfite + 3 NADPH + 4 H(+) [RHEA:13801]
  Cofactors: siroheme, [4Fe-4S] cluster
  Function: Component of the sulfite reductase complex that catalyzes the 6-electron reduction of sulfite to sulfide. This is one of several activities required for the biosynthesis of L-cysteine from sulfate.
  Evidence for the pathway: by sequence model
